One subsystem of Published model iMA945, a genome-scale metabolic model of an organism that the file does not name: 7 reactions.
The model file names no subsystems; reactions are grouped by the subsystem or pathway that their identifiers have in BiGG, VMH, KEGG or MetaCyc, so a group may be only a fragment of its pathway.

reaction | equation | compartment | EC | gene rule | PMID
Isocitrate lyase | icit -> glx + succ | cytoplasm | 4.1.3.1 | - | -
malate synthase | accoa + glx + h2o -> coa + h + mal-L | cytoplasm | 2.3.3.9 | - | -
malic enzyme (NAD) | mal-L + nad -> co2 + nadh + pyr | cytoplasm | 1.1.1.38, 1.1.1.39 | - | -
inorganic diphosphatase | h2o + ppi -> h + 2 pi | cytoplasm | 3.6.1.1 | - | -
inorganic triphosphatase | h2o + pppi -> h + pi + ppi | cytoplasm | 3.6.1.25 | - | -
phosphoenolpyruvate carboxylase | co2 + h2o + pep -> h + oaa + pi | cytoplasm | 4.1.1.31 | - | -
phosphoenolpyruvate carboxykinase | atp + oaa -> adp + co2 + pep | cytoplasm | 4.1.1.49 | - | -

Subsystem: Anaplerotic Reactions